XB-ART-55860. Loss of function of Kmt2d, a gene mutated in Kabuki syndrome, affects heart development in Xenopus laevis. PMID: 30980591
Organism: Xenopus laevis
Type: Gene Ontology causal activity model

Activities:
1. activity of kmt2d.L [PMID 30980591]
   is causally upstream of or within heart development [PMID 30980591]
Other statements:
- heart development
- kmt2d.L
- molecular_function

Gene products: kmt2d.L